# OR51E2 (olfactory receptor family 51 subfamily E member 2)

Organism: Homo sapiens
Source: CollecTRI2
Regulator class: DNA-binding transcription factor
Content: signed links from curated resources and from text mining of abstracts (ExTRI2); counts in brackets are statements of an increase or a decrease

Activated targets (11):
- AKT1 (AKT serine/threonine kinase 1): ExTRI2; PMID 29249973
- ENO2 (enolase 2): ExTRI2; PMID 29892571
- EPO (erythropoietin): ExTRI2 (3 up, 0 down); PMID 33539264
- GAST (gastrin): ExTRI2; PMID 6555068
- GCG (glucagon): ExTRI2; PMID 6555068
- PYY (peptide YY): ExTRI2 (2 up, 0 down); PMID 33862459
- RELA (RELA proto-oncogene, NF-kB subunit): ExTRI2; PMID 25111863
- SNAI1 (snail family transcriptional repressor 1): ExTRI2; PMID 33164833
- SOD1 (superoxide dismutase 1): ExTRI2; PMID 33539264
- TRPV6 (transient receptor potential cation channel subfamily V member 6): ExTRI2; PMID 21349844
- VIM (vimentin): ExTRI2; PMID 33164833

Repressed targets (4):
- AR (androgen receptor): ExTRI2; PMID 26028029
- CDH1 (cadherin 1): ExTRI2; PMID 33164833
- ICAM1 (intercellular adhesion molecule 1): ExTRI2; PMID 35117199
- IL1B (interleukin 1 beta): ExTRI2; PMID 31913697, 35117199

Targets with no sign in the literature, given a positive sign by the database's default rules (2):
- MTOR (mechanistic target of rapamycin kinase): ExTRI2; PMID 26582057
- RELB (RELB proto-oncogene, NF-kB subunit): ExTRI2; PMID 35117199
